N-hydroxypipecolic acid-induced transcription requires the salicylic acid signaling pathway at basal SA levels
N-hydroxypipecolic acid-induced transcription requires the salicylic acid signaling pathway at basal SA levels. Aswin Nair, et al. Plant Physiol. 2021 Dec;187(4):2803-2819. PMC8644824, F10

Graphical summary of NHP-induced gene expression at basal SA levels. NHP-induced expression of selected SAR genes (shown in red) requires NPR1 and resting SA levels. It is currently unknown, whether SA is constitutively bound to NPR1 or whether NHP sensitizes NPR1 for SA binding. The NPR1/SA/TGA complex directly activates transcription of genes encoding unidentified secondary transcription factor(s) (TF) and SARD1/CBP60g. The TF(s) activate transcription of PAD4 and EDS1, with PAD4 being required for NPR1 protein accumulation. EDS1 and PAD4 are essential for the induction of a subset of SAR genes, including those involved in NHP and SA synthesis (ALD1, FMO1, ICS1, PBS3). SARD1/CBP60g amplifies transcription. Most SAR genes (e.g. PR1) are induced at a very low expression level which is amplified by SA through the established NPR1/TGA signaling module (blue). Red: NHP pathway. Blue: SA pathway. White arrow: effect on NPR1 protein level. Shaded arrows: activation of transcription. Dashed arrows: unknown mechanism. The question mark refers to the fact that the contribution of SARD1/CBP60g to the pathway was not analyzed in the sid2 background.

Text mining of the figure suggests these Homo sapiens genes: NPR1, FMO1
